# Mknk2 (MAP kinase-interacting serine/threonine kinase 2)

Organism: Mus musculus
Source: PhosphoSitePlus kinase-substrate dataset
Notation: residue and position, then seven residues on each side, with modifiable residues in lower case

Substrates (1):
- Syngap1 (synaptic Ras GTPase activating protein 1 homolog (rat)): S788 MDMARLPsPtKEkPP in DUF3498 (in vivo, human kinase)
